Type: protein
Organism: Homo sapiens

Curated causal relations that act on it:
1. PCGF2 (Polycomb group RING finger protein 2) down-regulates the activity of [this protein] by sumoylation.
  Evidence (PMID 18211895; Homo sapiens, HEK-293 cell): MEL-18, in contrast to the polycomb protein PC2/CBX4, in which SUMO E3 activity stimulates sumoylation of certain proteins, actually functions like an anti-SUMO E3 protein, interacting with both [this protein] and the SUMO E2 UBC9 but acting to inhibit UBC9 activity and thereby decreasing sumoylation of a target protein, in this case that of [this protein]. sumoylation of [this protein] is up-regulated during mitosis and is important for the interaction of this factor with a subunit of the condensin complex during the bookmarking process
2. CUL3 (Cullin-3) destabilizes [this protein] by ubiquitination.
  Evidence (PMID 19768582; Mus musculus, MEF cell; 1): Here we show that the PEST sequences of a short-lived protein called [this protein] interact with Cullin3, a subunit of a Cullin-RING E3 ubiquitin ligase, and that this interaction mediates the Cul3-dependent ubiquitination and degradation of [this protein]

Regulated entity: HSF2
Identifier: Q03933
Protein name: Heat shock factor protein 2